Regulator: cisapride
Type: chemical
Organism: Homo sapiens
Identifier: CHEBI:3720

Targets:
- cisapride (chemical) down-regulates the activity of KCNH2 by chemical inhibition. PMID 9395068